# T-box(Trp) - Staphylococcaceae

Organism: Staphylococcaceae
Source: RegPrecise 3
Regulator type: RNA regulatory element
Genomes: Staphylococcus aureus subsp. aureus N315 (7 genes); Staphylococcus epidermidis ATCC 12228 (7 genes); Staphylococcus haemolyticus JCSC1435 (7 genes); Staphylococcus saprophyticus subsp. saprophyticus ATCC 15305 (7 genes); Staphylococcus carnosus subsp. carnosus TM300 (7 genes); Staphylococcus capitis SK14 (7 genes)

Regulated gene orthologs, most conserved first:
- trpE (Anthranilate synthase, aminase component (EC 4.1.3.27) # TrpAa): 6 of 6 genomes (SA1199, SE1048, SH1542, SSP1379, Sca_1012, STACA0001_1613)
- trpG (Anthranilate synthase, amidotransferase component (EC 4.1.3.27) # TrpAb): 6 of 6 genomes (SA1200, SE1049, SH1541, SSP1378, Sca_1013, STACA0001_1614)
- trpD (Anthranilate phosphoribosyltransferase (EC 2.4.2.18)): 6 of 6 genomes (SA1201, SE1050, SH1540, SSP1377, Sca_1014, STACA0001_1615)
- trpC (Indole-3-glycerol phosphate synthase (EC 4.1.1.48)): 6 of 6 genomes (SA1202, SE1051, SH1539, SSP1376, Sca_1015, STACA0001_1616)
- trpF (Phosphoribosylanthranilate isomerase (EC 5.3.1.24)): 6 of 6 genomes (SA1203, SE1052, SH1538, SSP1375, Sca_1016, STACA0001_1617)
- trpB (Tryptophan synthase beta chain (EC 4.2.1.20)): 6 of 6 genomes (SA1204, SE1053, SH1537, SSP1374, Sca_1017, STACA0001_1618)
- trpA (Tryptophan synthase alpha chain (EC 4.2.1.20)): 6 of 6 genomes (SA1205, SE1054, SH1536, SSP1373, Sca_1018, STACA0001_1619)

Biological process: Amino acid metabolism
Effector: Trp-tRNA
Regulator family: RF00230
